Valinomycin
Chlorocebus aethiops, Comparative Toxicogenomics Database, MeSH D014634

Valinomycin results in increased expression of protein:
- BECN1 (PMID 31852899)

Valinomycin results in increased expression of protein modified form:
- MAP1LC3B (PMID 31852899)

Interactions in context:
- Valinomycin promotes the reaction [ATG14 protein binds to ATG14 protein] (PMID 31852899)

Effects on cell and tissue processes:
- Valinomycin affects ATP metabolic process, in COS Cells (PMID 32949729)
- [Valinomycin affects ATP metabolic process] which results in decreased abundance of Adenosine Triphosphate, in COS Cells (PMID 32949729)
- Valinomycin results in increased autophagy, in Vero Cells (PMID 31852899)
- Valinomycin results in increased negative regulation of cell population proliferation, in COS Cells (PMID 32949729)
- Valinomycin results in increased positive regulation of autophagosome maturation, in Vero Cells (PMID 31852899)
- Valinomycin results in decreased viral life cycle, in Vero Cells (PMID 31852899)
